Organism: Mus musculus
Source: PhosphoSitePlus regulatory sites

Modified sites with a known effect (1):
- Y323 phosphorylation: DEPEAEPyDESVEAK | function: activity, induced | process: cell growth, induced; signaling pathway regulation | note: p38 pathway activation, Induce T cell proliferation and Th Skewing, reduce autoimmunity and inflammation | PMID 21715315

Protein: Mapk11 (mitogen-activated protein kinase 11)
Protein type: EC 2.7.11.24; KINASE; Kinase, protein; Protein kinase, CMGC; Protein kinase, Ser/Thr (non-receptor)
UniProt: Q9WUI1
